Rubidium
Xenopus laevis, Comparative Toxicogenomics Database, MeSH D012413

Interactions in context:
- SLC12A6 protein results in increased uptake of Rubidium (PMID 11443066)
